One subsystem of iECDH10B_1368, a genome-scale metabolic model of Escherichia coli str. K-12 substr. DH10B: 332 reactions and 237 genes (part 2 of 2).

- Myo-Inositol [periplasm] + Sodium [periplasm] -> Myo-Inositol [cytosol] + Sodium [cytosol]. Na+/myo-inositol symporter (periplasm), encoded by yidK.
- L-alanine-L-glutamate [periplasm] + H+ [periplasm] -> L-alanine-L-glutamate [cytosol] + H+ [cytosol]. L-alanyl-L-glutamate transport in via proton symport (periplasm), encoded by tppB or yhiP or yjdL or ybgH.
- H+ [periplasm] + Inosine [periplasm] -> H+ [cytosol] + Inosine [cytosol]. Inosine transport in via proton symport (periplasm), encoded by nupG.
- H+ [periplasm] + Inosine [periplasm] <-> H+ [cytosol] + Inosine [cytosol]. Inosine transport in via proton symport (periplasm), encoded by xapB.
- ATP [cytosol] + H2O [cytosol] + Isethionic acid [periplasm] -> ADP [cytosol] + H+ [cytosol] + Isethionic acid [cytosol] + Phosphate [cytosol]. Isethionate transport via ABC system (periplasm), encoded by (tauA and tauB and tauC) or (ssuA and ssuB and ssuC).
- ATP [cytosol] + H2O [cytosol] + KDO(2)-lipid IV(A) [cytosol] -> ADP [cytosol] + H+ [cytosol] + KDO(2)-lipid IV(A) [periplasm] + Phosphate [cytosol]. KDO(2)-lipid IV A transport via ABC system (periplasm), encoded by msbA.
- ATP [cytosol] + H2O [cytosol] + L-Leucine [periplasm] -> ADP [cytosol] + H+ [cytosol] + L-Leucine [cytosol] + Phosphate [cytosol]. L-leucine transport via ABC system (periplasm), encoded by (livF and livG and livH and livJ and livM) or (livF and livG and livH and livK and livM).
- H+ [periplasm] + L-Leucine [periplasm] <-> H+ [cytosol] + L-Leucine [cytosol]. L-leucine reversible transport via proton symport (periplasm), encoded by brnQ.
- H+ [periplasm] + Lipoate [periplasm] -> H+ [cytosol] + Lipoate [cytosol]. Lipoate transport via proton symport (periplasm), no gene assigned.
- H+ [periplasm] + L-Lyxose [periplasm] -> H+ [cytosol] + L-Lyxose [cytosol]. L-Lyxose transport via proton symport (periplasm), encoded by rhaT.
- 2 H+ [periplasm] + D-Malate [periplasm] -> 2 H+ [cytosol] + D-Malate [cytosol]. D-Malate transport via proton symport (2 H) (periplasm), encoded by dctA.
- ATP [cytosol] + H2O [cytosol] + Maltohexaose [periplasm] -> ADP [cytosol] + H+ [cytosol] + Maltohexaose [cytosol] + Phosphate [cytosol]. Maltohexaose transport via ABC system (periplasm), encoded by malE and malF and malG and malK.
- ATP [cytosol] + H2O [cytosol] + Maltopentaose [periplasm] -> ADP [cytosol] + H+ [cytosol] + Maltopentaose [cytosol] + Phosphate [cytosol]. Maltopentaose transport via ABC system (periplasm), encoded by malE and malF and malG and malK.
- ATP [cytosol] + H2O [cytosol] + Maltotriose [periplasm] -> ADP [cytosol] + H+ [cytosol] + Maltotriose [cytosol] + Phosphate [cytosol]. Maltotriose transport via ABC system (periplasm) (EC 3.6.3), encoded by malE and malF and malG and malK.
- ATP [cytosol] + H2O [cytosol] + Maltotetraose [periplasm] -> ADP [cytosol] + H+ [cytosol] + Maltotetraose [cytosol] + Phosphate [cytosol]. Maltotetraose transport via ABC system (periplasm) (EC 3.6.3), encoded by malE and malF and malG and malK.
- ATP [cytosol] + H2O [cytosol] + Maltose [periplasm] -> ADP [cytosol] + H+ [cytosol] + Maltose [cytosol] + Phosphate [cytosol]. Maltose transport via ABC system (periplasm) (EC 3.6.3.19), encoded by malE and malF and malG and malK.
- Maltose [periplasm] + Phosphoenolpyruvate [cytosol] -> Maltose 6'-phosphate [cytosol] + Pyruvate [cytosol]. Maltose transport via PEP:Pyr PTS (periplasm), encoded by crr and malX and ptsH and ptsI.
- D-Mannose 6-phosphate [periplasm] + 2 Phosphate [cytosol] -> D-Mannose 6-phosphate [cytosol] + 2 Phosphate [periplasm]. Mannose-6-phosphate transport via phosphate antiport (periplasm), encoded by uhpT.
- 2(alpha-D-Mannosyl)-D-glycerate [periplasm] + Phosphoenolpyruvate [cytosol] -> 2(alpha-D-Mannosyl-6-phosphate)-D-glycerate [cytosol] + Pyruvate [cytosol]. 2-O-alpha-mannosyl-D-glycerate transport via PEP:Pyr PTS (periplasm), encoded by mngA and ptsH and ptsI.
- D-Mannose [periplasm] + Phosphoenolpyruvate [cytosol] -> D-Mannose 6-phosphate [cytosol] + Pyruvate [cytosol]. D-mannose transport via PEP:Pyr PTS (periplasm), encoded by manX and manY and manZ and ptsH and ptsI.
- Nicotinate [periplasm] -> Nicotinate [cytosol]. Nicotinic acid uptake (periplasm), no gene assigned.
- H+ [periplasm] + S-Methyl-L-methionine [periplasm] -> H+ [cytosol] + S-Methyl-L-methionine [cytosol]. S-methylmethionine permease (periplasm), encoded by mmuP.
- D-Mannitol [periplasm] + Phosphoenolpyruvate [cytosol] -> D-Mannitol 1-phosphate [cytosol] + Pyruvate [cytosol]. Mannitol transport via PEP:Pyr PTS (periplasm), encoded by mtlA and ptsH and ptsI.
- H+ [periplasm] + Manganese [periplasm] -> H+ [cytosol] + Manganese [cytosol]. Manganese (Mn+2) transport in via proton symport (periplasm), encoded by mntH.
- ATP [cytosol] + H2O [cytosol] + Methanesulfonate [periplasm] -> ADP [cytosol] + H+ [cytosol] + Methanesulfonate [cytosol] + Phosphate [cytosol]. Methanesulfonate transport via ABC system (periplasm), encoded by ssuA and ssuB and ssuC.
- NMN [periplasm] -> NMN [cytosol]. NMN permease (periplasm), encoded by pnuC.
- H2O [cytosol] + NMN [periplasm] -> H+ [cytosol] + Nicotinamide [cytosol] + Alpha-D-Ribose 5-phosphate [cytosol]. NMN transport via NMN glycohydrolase (periplasm) (EC 3.2.2.14), no gene assigned.
- Methanol [periplasm] <-> Methanol [cytosol]. Methanol reversible transport via diffusion (periplasm), spontaneous (no gene).
- ATP [cytosol] + H2O [cytosol] + D-Methionine [periplasm] -> ADP [cytosol] + H+ [cytosol] + D-Methionine [cytosol] + Phosphate [cytosol]. D-methionine transport via ABC system (periplasm), encoded by metI and metN and metQ.
- 2 H+ [periplasm] + Orotate [periplasm] -> 2 H+ [cytosol] + Orotate [cytosol]. Orotate transport via proton symport (2 H) (periplasm), encoded by dctA.
- ATP [cytosol] + H2O [cytosol] + L-Methionine Sulfoxide [periplasm] -> ADP [cytosol] + H+ [cytosol] + L-Methionine Sulfoxide [cytosol] + Phosphate [cytosol]. L-methionine S-oxide transport via ABC system (periplasm), no gene assigned.
- ATP [cytosol] + H2O [cytosol] + 1,2-didodecanoyl-sn-glycerol 3-phosphate [cytosol] -> ADP [cytosol] + H+ [cytosol] + 1,2-didodecanoyl-sn-glycerol 3-phosphate [periplasm] + Phosphate [cytosol]. Phosphatidate transport via ABC system (n-C12:0, periplasm), encoded by msbA.
- ATP [cytosol] + H2O [cytosol] + 1,2-ditetradecanoyl-sn-glycerol 3-phosphate [cytosol] -> ADP [cytosol] + H+ [cytosol] + 1,2-ditetradecanoyl-sn-glycerol 3-phosphate [periplasm] + Phosphate [cytosol]. Phosphatidate transport via ABC system (n-C14:0, periplasm), encoded by msbA.
- ATP [cytosol] + H2O [cytosol] + 1,2-ditetradec-7-enoyl-sn-glycerol 3-phosphate [cytosol] -> ADP [cytosol] + H+ [cytosol] + 1,2-ditetradec-7-enoyl-sn-glycerol 3-phosphate [periplasm] + Phosphate [cytosol]. Phosphatidate transport via ABC system (n-C14:1, periplasm), encoded by msbA.
- ATP [cytosol] + H2O [cytosol] + Phosphatidylglycerol (didodecanoyl, n-C12:0) [cytosol] -> ADP [cytosol] + H+ [cytosol] + Phosphatidylglycerol (didodecanoyl, n-C12:0) [periplasm] + Phosphate [cytosol]. Phosphatidylglycerol transport via ABC system (n-C12:0, periplasm), encoded by msbA.
- ATP [cytosol] + H2O [cytosol] + Phosphatidylglycerol (ditetradecanoyl, n-C14:0) [cytosol] -> ADP [cytosol] + H+ [cytosol] + Phosphatidylglycerol (ditetradecanoyl, n-C14:0) [periplasm] + Phosphate [cytosol]. Phosphatidylglycerol transport via ABC system (n-C14:0, periplasm), encoded by msbA.
- ATP [cytosol] + H2O [cytosol] + 1,2-dihexadecanoyl-sn-glycerol 3-phosphate [cytosol] -> ADP [cytosol] + H+ [cytosol] + 1,2-dihexadecanoyl-sn-glycerol 3-phosphate [periplasm] + Phosphate [cytosol]. Phosphatidate transport via ABC system (n-C16:0, periplasm), encoded by msbA.
- ATP [cytosol] + H2O [cytosol] + 1,2-dihexadec-9-enoyl-sn-glycerol 3-phosphate [cytosol] -> ADP [cytosol] + H+ [cytosol] + 1,2-dihexadec-9-enoyl-sn-glycerol 3-phosphate [periplasm] + Phosphate [cytosol]. Phosphatidate transport via ABC system (n-C16:1, periplasm), encoded by msbA.
- ATP [cytosol] + H2O [cytosol] + 1,2-dioctadecanoyl-sn-glycerol 3-phosphate [cytosol] -> ADP [cytosol] + H+ [cytosol] + 1,2-dioctadecanoyl-sn-glycerol 3-phosphate [periplasm] + Phosphate [cytosol]. Phosphatidate transport via ABC system (n-C18:0, periplasm), encoded by msbA.
- ATP [cytosol] + H2O [cytosol] + 1,2-dioctadec-11-enoyl-sn-glycerol 3-phosphate [cytosol] -> ADP [cytosol] + H+ [cytosol] + 1,2-dioctadec-11-enoyl-sn-glycerol 3-phosphate [periplasm] + Phosphate [cytosol]. Phosphatidate transport via ABC system (n-C18:1, periplasm), encoded by msbA.
- H+ [periplasm] + Phenylacetaldehyde [periplasm] <-> H+ [cytosol] + Phenylacetaldehyde [cytosol]. Phenylacetaldehyde reversible transport via proton symport (periplasm), no gene assigned.
- ATP [cytosol] + H2O [cytosol] + Phosphatidylglycerol (ditetradec-7-enoyl, n-C14:1) [cytosol] -> ADP [cytosol] + H+ [cytosol] + Phosphatidylglycerol (ditetradec-7-enoyl, n-C14:1) [periplasm] + Phosphate [cytosol]. Phosphatidylglycerol transport via ABC system (n-C14:1, periplasm), encoded by msbA.
- ATP [cytosol] + H2O [cytosol] + Phosphatidylglycerol (dihexadecanoyl, n-C16:0) [cytosol] -> ADP [cytosol] + H+ [cytosol] + Phosphatidylglycerol (dihexadecanoyl, n-C16:0) [periplasm] + Phosphate [cytosol]. Phosphatidylglycerol transport via ABC system (n-C16:0, periplasm), encoded by msbA.
- ATP [cytosol] + H2O [cytosol] + Phosphatidylglycerol (dihexadec-9-enoyl, n-C16:1) [cytosol] -> ADP [cytosol] + H+ [cytosol] + Phosphatidylglycerol (dihexadec-9-enoyl, n-C16:1) [periplasm] + Phosphate [cytosol]. Phosphatidylglycerol transport via ABC system (n-C16:1, periplasm), encoded by msbA.
- ATP [cytosol] + H2O [cytosol] + L-methionine-R-sulfoxide [periplasm] -> ADP [cytosol] + H+ [cytosol] + L-methionine-R-sulfoxide [cytosol] + Phosphate [cytosol]. L-methionine R-oxide transport via ABC system (periplasm), no gene assigned.
- ATP [cytosol] + H2O [cytosol] + Phosphatidylglycerol (dioctadecanoyl, n-C18:0) [cytosol] -> ADP [cytosol] + H+ [cytosol] + Phosphatidylglycerol (dioctadecanoyl, n-C18:0) [periplasm] + Phosphate [cytosol]. Phosphatidylglycerol transport via ABC system (n-C18:0, periplasm), encoded by msbA.
- ATP [cytosol] + H2O [cytosol] + Phosphatidylglycerol (dioctadec-11-enoyl, n-C18:1) [cytosol] -> ADP [cytosol] + H+ [cytosol] + Phosphatidylglycerol (dioctadec-11-enoyl, n-C18:1) [periplasm] + Phosphate [cytosol]. Phosphatidylglycerol transport via ABC system (n-C18:1, periplasm), encoded by msbA.
- ATP [cytosol] + H2O [cytosol] + Phosphatidylglycerophosphate (didodecanoyl, n-C12:0) [cytosol] -> ADP [cytosol] + H+ [cytosol] + Phosphatidylglycerophosphate (didodecanoyl, n-C12:0) [periplasm] + Phosphate [cytosol]. Phosphatidylglycerophosphate transport via ABC system (n-C12:0, periplasm), encoded by msbA.
- ATP [cytosol] + H2O [cytosol] + Phosphatidylglycerophosphate (ditetradecanoyl, n-C14:0) [cytosol] -> ADP [cytosol] + H+ [cytosol] + Phosphatidylglycerophosphate (ditetradecanoyl, n-C14:0) [periplasm] + Phosphate [cytosol]. Phosphatidylglycerophosphate transport via ABC system (n-C14:0, periplasm), encoded by msbA.
- ATP [cytosol] + H2O [cytosol] + Phosphatidylglycerophosphate (ditetradec-7-enoyl, n-C14:1) [cytosol] -> ADP [cytosol] + H+ [cytosol] + Phosphatidylglycerophosphate (ditetradec-7-enoyl, n-C14:1) [periplasm] + Phosphate [cytosol]. Phosphatidylglycerophosphate transport via ABC system (n-C14:1, periplasm), encoded by msbA.
- ATP [cytosol] + H2O [cytosol] + Phosphatidylglycerophosphate (dihexadecanoyl, n-C16:0) [cytosol] -> ADP [cytosol] + H+ [cytosol] + Phosphatidylglycerophosphate (dihexadecanoyl, n-C16:0) [periplasm] + Phosphate [cytosol]. Phosphatidylglycerophosphate transport via ABC system (n-C16:0, periplasm), encoded by msbA.
- ATP [cytosol] + H2O [cytosol] + Phosphatidylglycerophosphate (dihexadec-9-enoyl, n-C16:1) [cytosol] -> ADP [cytosol] + H+ [cytosol] + Phosphatidylglycerophosphate (dihexadec-9-enoyl, n-C16:1) [periplasm] + Phosphate [cytosol]. Phosphatidylglycerophosphate transport via ABC system (n-C16:1, periplasm), encoded by msbA.
- ATP [cytosol] + H2O [cytosol] + Phosphatidylglycerophosphate (dioctadecanoyl, n-C18:0) [cytosol] -> ADP [cytosol] + H+ [cytosol] + Phosphatidylglycerophosphate (dioctadecanoyl, n-C18:0) [periplasm] + Phosphate [cytosol]. Phosphatidylglycerophosphate transport via ABC system (n-C18:0, periplasm), encoded by msbA.
- ATP [cytosol] + H2O [cytosol] + Phosphatidylglycerophosphate (dioctadec-11-enoyl, n-C18:1) [cytosol] -> ADP [cytosol] + H+ [cytosol] + Phosphatidylglycerophosphate (dioctadec-11-enoyl, n-C18:1) [periplasm] + Phosphate [cytosol]. Phosphatidylglycerophosphate transport via ABC system (n-C18:1, periplasm), encoded by msbA.
- ATP [cytosol] + H2O [cytosol] + Phosphatidylethanolamine (didodecanoyl, n-C12:0) [cytosol] -> ADP [cytosol] + H+ [cytosol] + Phosphatidylethanolamine (didodecanoyl, n-C12:0) [periplasm] + Phosphate [cytosol]. Phosphatidylethanolamine transport via ABC system (n-C12:0, periplasm), encoded by msbA.
- ATP [cytosol] + H2O [cytosol] + Phosphatidylethanolamine (ditetradecanoyl, n-C14:0) [cytosol] -> ADP [cytosol] + H+ [cytosol] + Phosphatidylethanolamine (ditetradecanoyl, n-C14:0) [periplasm] + Phosphate [cytosol]. Phosphatidylethanolamine transport via ABC system (n-C14:0, periplasm), encoded by msbA.
- ATP [cytosol] + H2O [cytosol] + Phosphatidylethanolamine (ditetradec-7-enoyl, n-C14:1) [cytosol] -> ADP [cytosol] + H+ [cytosol] + Phosphatidylethanolamine (ditetradec-7-enoyl, n-C14:1) [periplasm] + Phosphate [cytosol]. Phosphatidylethanolamine transport via ABC system (n-C14:1, periplasm), encoded by msbA.
- ATP [cytosol] + H2O [cytosol] + Phosphatidylethanolamine (dihexadecanoyl, n-C16:0) [cytosol] -> ADP [cytosol] + H+ [cytosol] + Phosphatidylethanolamine (dihexadecanoyl, n-C16:0) [periplasm] + Phosphate [cytosol]. Phosphatidylethanolamine transport via ABC system (n-C16:0, periplasm), encoded by msbA.
- ATP [cytosol] + H2O [cytosol] + Phosphatidylethanolamine (dihexadec-9enoyl, n-C16:1) [cytosol] -> ADP [cytosol] + H+ [cytosol] + Phosphatidylethanolamine (dihexadec-9enoyl, n-C16:1) [periplasm] + Phosphate [cytosol]. Phosphatidylethanolamine transport via ABC system (n-C16:1, periplasm), encoded by msbA.
- ATP [cytosol] + H2O [cytosol] + Phosphatidylethanolamine (dioctadecanoyl, n-C18:0) [cytosol] -> ADP [cytosol] + H+ [cytosol] + Phosphatidylethanolamine (dioctadecanoyl, n-C18:0) [periplasm] + Phosphate [cytosol]. Phosphatidylethanolamine transport via ABC system (n-C18:0, periplasm), encoded by msbA.
- ATP [cytosol] + H2O [cytosol] + Phosphatidylethanolamine (dioctadec-11-enoyl, n-C18:1) [cytosol] -> ADP [cytosol] + H+ [cytosol] + Phosphatidylethanolamine (dioctadec-11-enoyl, n-C18:1) [periplasm] + Phosphate [cytosol]. Phosphatidylethanolamine transport via ABC system (n-C18:1, periplasm), encoded by msbA.
- ATP [cytosol] + H2O [cytosol] + L-Methionine [periplasm] -> ADP [cytosol] + H+ [cytosol] + L-Methionine [cytosol] + Phosphate [cytosol]. L-methionine transport via ABC system (periplasm), encoded by metI and metN and metQ.
- H+ [periplasm] + L-Phenylalanine [periplasm] <-> H+ [cytosol] + L-Phenylalanine [cytosol]. L-phenylalanine reversible transport via proton symport (periplasm), encoded by yddG or aroP or pheP.
- ATP [cytosol] + H2O [cytosol] + Protoheme [cytosol] -> ADP [cytosol] + H+ [cytosol] + Protoheme [periplasm] + Phosphate [cytosol]. Protoheme transport via ABC system (periplasm) (EC 3.6.3.41), encoded by ccmA and ccmB and ccmC and ccmD and ccmE.
- Propanal [cytosol] <-> Propanal [periplasm]. Propanal transport via channel (periplasm), no gene assigned.
- Sodium [periplasm] + Propionate (n-C3:0) [periplasm] -> Sodium [cytosol] + Propionate (n-C3:0) [cytosol]. Na+/Propionate symporter (periplasm), encoded by putP.
- H+ [periplasm] + Phenylpropanoate [periplasm] <-> H+ [cytosol] + Phenylpropanoate [cytosol]. 3-phenylpropionate transport via proton symport, reversible (periplasm), encoded by hcaT.
- ATP [cytosol] + H2O [cytosol] + L-Prolinylglycine [periplasm] -> ADP [cytosol] + H+ [cytosol] + Phosphate [cytosol] + L-Prolinylglycine [cytosol]. L-Prolinylglycine (Pro-Gly) transport via ABC system (periplasm), encoded by dppA and dppB and dppC and dppD and dppF.
- ATP [cytosol] + H2O [cytosol] + L-Proline [periplasm] -> ADP [cytosol] + H+ [cytosol] + Phosphate [cytosol] + L-Proline [cytosol]. L-proline transport via ABC system (periplasm), encoded by proV and proW and proX.
- H+ [periplasm] + L-Proline [periplasm] <-> H+ [cytosol] + L-Proline [cytosol]. L-proline reversible transport via proton symport (periplasm), encoded by proP.
- Sodium [periplasm] + L-Proline [periplasm] -> Sodium [cytosol] + L-Proline [cytosol]. Na+/Proline-L symporter (periplasm), encoded by putP.
- Sodium [periplasm] + (R)-Pantothenate [periplasm] -> Sodium [cytosol] + (R)-Pantothenate [cytosol]. Pantothenate sodium symporter (periplasm), encoded by panF.
- H+ [periplasm] + Psicoselysine [periplasm] -> H+ [cytosol] + Psicoselysine [cytosol]. Psicoselysine transport via proton symport (periplasm), encoded by frlA.
- ATP [cytosol] + H2O [cytosol] + D-Ribose [periplasm] -> ADP [cytosol] + H+ [cytosol] + Phosphate [cytosol] + D-Ribose [cytosol]. D-ribose transport via ABC system (periplasm) (EC 3.6.3.17), encoded by (yjfF and ytfQ and ytfR and ytfT) or (rbsA and rbsB and rbsC and rbsD) or (alsA and alsB and alsC).
- ATP [cytosol] + H2O [cytosol] + Putrescine [periplasm] -> ADP [cytosol] + H+ [cytosol] + Phosphate [cytosol] + Putrescine [cytosol]. Putrescine transport via ABC system (periplasm) (EC 3.6.3.31), encoded by (potF and potG and potH and potI) or (potA and potB and potC and potD) or (ydcS and ydcT and ydcU and ydcV).
- Ornithine [cytosol] + Putrescine [periplasm] <-> Ornithine [periplasm] + Putrescine [cytosol]. Putrescine/ornithine antiporter (periplasm), encoded by potE.
- L-Arginine [periplasm] + Ornithine [cytosol] <-> L-Arginine [cytosol] + Ornithine [periplasm]. Arginine/ornithine antiporter (periplasm), encoded by ydgI.
- Agmatine [cytosol] + L-Arginine [periplasm] <-> Agmatine [periplasm] + L-Arginine [cytosol]. Arginine/agmatine antiport (periplasm), encoded by adiC.
- L-Arginine [cytosol] + H+ [periplasm] -> L-Arginine [periplasm] + H+ [cytosol]. L-arginine transport out via proton antiport (cytoplasm to periplasm), encoded by argO.
- L-Arginine [periplasm] + ATP [cytosol] + H2O [cytosol] -> ADP [cytosol] + L-Arginine [cytosol] + H+ [cytosol] + Phosphate [cytosol]. L-arginine transport via ABC system (periplasm) (EC 3.6.3.21), encoded by (argT and hisM and hisP and hisQ) or (artI and artJ and artM and artP and artQ).
- ATP [cytosol] + H2O [cytosol] + Ornithine [periplasm] -> ADP [cytosol] + H+ [cytosol] + Ornithine [cytosol] + Phosphate [cytosol]. Ornithine transport via ABC system (periplasm) (EC 3.6.3.21), encoded by argT and hisM and hisP and hisQ.
- H+ [periplasm] + Putrescine [periplasm] -> H+ [cytosol] + Putrescine [cytosol]. Putrescine transport in via proton symport, encoded by puuP or potE.
- H+ [periplasm] + L-Rhamnose [periplasm] -> H+ [cytosol] + L-Rhamnose [cytosol]. L-rhamnose transport via proton symport (periplasm), encoded by rhaT.
- Pyridoxamine [periplasm] -> Pyridoxamine [cytosol]. Pyridoxamine import, no gene assigned.
- Pyridoxine [periplasm] -> Pyridoxine [cytosol]. Pyridoxine import, no gene assigned.
- H+ [periplasm] + Shikimate [periplasm] -> H+ [cytosol] + Shikimate [cytosol]. Shikimate transport in via proton symport (periplasm), encoded by shiA.
- Pyridoxal [periplasm] -> Pyridoxal [cytosol]. Pyridoxal import, no gene assigned.
- Quinate [periplasm] <-> Quinate [cytosol]. Quinate transport (periplasm), no gene assigned.
- Phosphoenolpyruvate [cytosol] + D-Sorbitol [periplasm] -> Pyruvate [cytosol] + D-Sorbitol 6-phosphate [cytosol]. D-sorbitol transport via PEP:Pyr PTS (periplasm), encoded by ptsH and ptsI and srlA and srlB and srlE.
- H+ [periplasm] + L-Serine [periplasm] <-> H+ [cytosol] + L-Serine [cytosol]. L-serine reversible transport via proton symport (periplasm), encoded by sdaC or tdcC.
- Sodium [periplasm] + L-Serine [periplasm] -> Sodium [cytosol] + L-Serine [cytosol]. L-serine via sodium symport (periplasm), encoded by sstT.
- ATP [cytosol] + H2O [cytosol] + Taurine [periplasm] -> ADP [cytosol] + H+ [cytosol] + Phosphate [cytosol] + Taurine [cytosol]. Taurine transport via ABC system (periplasm) (EC 3.6.3.36), encoded by tauA and tauB and tauC.
- Phosphoenolpyruvate [cytosol] + Sucrose [periplasm] -> Pyruvate [cytosol] + Sucrose 6-phosphate [cytosol]. Sucrose transport via PEP:Pyr  (periplasm), encoded by crr and murP and ptsH and ptsI.
- ATP [cytosol] + H2O [cytosol] + Sulfoacetate [periplasm] -> ADP [cytosol] + H+ [cytosol] + Phosphate [cytosol] + Sulfoacetate [cytosol]. Sulfoacetate transport via ABC system (periplasm), encoded by ssuA and ssuB and ssuC.
- Protein disulfide isomerase II (oxidized) [periplasm] + Fused thiol:disulfide interchange protein (reduced) [cytosol] -> Protein disulfide isomerase II (reduced) [periplasm] + Fused thiol:disulfide interchange protein (oxidized) [cytosol]. Thiol:disulfide reductase (DsbC), encoded by dsbC and dipZ.
- Fused thiol:disulfide interchange protein (reduced) [cytosol] + Periplasmic disulfide isomerase/thiol-disulphide oxidase (oxidized) [periplasm] -> Fused thiol:disulfide interchange protein (oxidized) [cytosol] + Periplasmic disulfide isomerase/thiol-disulphide oxidase (reduced) [periplasm]. Thiol:disulfide reductase (DsbG), encoded by dipZ and dsbG.
- 3 H+ [periplasm] + D-tartrate [periplasm] -> 3 H+ [cytosol] + D-tartrate [cytosol]. D-tartrate transport via proton symport (3 H) (periplasm), encoded by dcuB.
- H+ [periplasm] + Thymidine [periplasm] -> H+ [cytosol] + Thymidine [cytosol]. Thymidine transport in via proton symport (periplasm), encoded by nupC or nupG.
- H+ [periplasm] + Thymidine [periplasm] <-> H+ [cytosol] + Thymidine [cytosol]. Thymidine transport in via proton symport (periplasm), encoded by xapB.
- H+ [periplasm] + Thymine [cytosol] -> H+ [cytosol] + Thymine [periplasm]. Thymine transport out via proton antiport (periplasm), no gene assigned.
- H+ [periplasm] + Uracil [periplasm] -> H+ [cytosol] + Uracil [cytosol]. Uracil transport in via proton symport (periplasm), encoded by uraA.
- H+ [periplasm] + Uracil [periplasm] <-> H+ [cytosol] + Uracil [cytosol]. Uracil transport in via proton symport (periplasm), encoded by rutG.
- Urea [periplasm] <-> Urea [cytosol]. Urea transport via facilitate diffusion (periplasm), encoded by glpF.
- H+ [periplasm] + Xanthine [periplasm] -> H+ [cytosol] + Xanthine [cytosol]. Xanthine transport in via proton symport (periplasm), encoded by yicE or ygfO.
- Xanthine [periplasm] <-> Xanthine [cytosol]. Xanthine reversible transport (periplasm), no gene assigned.
- Phosphoenolpyruvate [cytosol] + Trehalose [periplasm] -> Pyruvate [cytosol] + Alpha,alpha'-Trehalose 6-phosphate [cytosol]. Trehalose transport via PEP:Pyr PTS (periplasm) (EC 2.7.1.69), encoded by crr and ptsH and ptsI and treB.
- H+ [periplasm] + Uridine [periplasm] -> H+ [cytosol] + Uridine [cytosol]. Uridine transport in via proton symport (periplasm), encoded by nupC or nupG.
- H+ [periplasm] + Uridine [periplasm] <-> H+ [cytosol] + Uridine [cytosol]. Uridine transport in via proton symport (periplasm), encoded by xapB.
- H+ [periplasm] + Xanthosine [periplasm] <-> H+ [cytosol] + Xanthosine [cytosol]. Xanthosine transport via proton symport (periplasm), encoded by xapB.
- ATP [cytosol] + H2O [cytosol] + L-Valine [periplasm] -> ADP [cytosol] + H+ [cytosol] + Phosphate [cytosol] + L-Valine [cytosol]. L-valine transport via ABC system (periplasm), encoded by livF and livG and livH and livJ and livM.
- H+ [periplasm] + L-Valine [periplasm] <-> H+ [cytosol] + L-Valine [cytosol]. L-valine reversible transport via proton symport (periplasm), encoded by brnQ or (ygaH and ygaZ).
- H+ [periplasm] + L-Xylulose [periplasm] -> H+ [cytosol] + L-Xylulose [cytosol]. L-xylulose transport in via proton symport (periplasm), encoded by yiaM and yiaN and yiaO.
- ATP [cytosol] + H2O [cytosol] + D-Xylose [periplasm] -> ADP [cytosol] + H+ [cytosol] + Phosphate [cytosol] + D-Xylose [cytosol]. D-xylose transport via ABC system (periplasm), encoded by xylF and xylG and xylH.
- H+ [periplasm] + D-Xylose [periplasm] -> H+ [cytosol] + D-Xylose [cytosol]. D-xylose transport in via proton symport (periplasm), encoded by xylE.
- H+ [periplasm] + L-Tryptophan [periplasm] <-> H+ [cytosol] + L-Tryptophan [cytosol]. L-tryptophan reversible transport via proton symport (periplasm), encoded by mtr or tnaB or yddG or aroP.
- 4-Hydroxy-L-threonine [periplasm] + H+ [periplasm] <-> 4-Hydroxy-L-threonine [cytosol] + H+ [cytosol]. 4-hydroxy-L-threonine transport, encoded by tdcC.
- 1-deoxy-D-xylulose [periplasm] + H+ [periplasm] -> 1-deoxy-D-xylulose [cytosol] + H+ [cytosol]. 1-deoxy-d-xyluose transport, no gene assigned.
- H+ [periplasm] + L-Tyrosine [periplasm] <-> H+ [cytosol] + L-Tyrosine [cytosol]. L-tyrosine reversible transport via proton symport (periplasm), encoded by yddG or tyrP or aroP or pheP.
- L-Arabinose [periplasm] + ATP [cytosol] + H2O [cytosol] -> ADP [cytosol] + L-Arabinose [cytosol] + H+ [cytosol] + Phosphate [cytosol]. L-arabinose transport via ABC system (periplasm) (EC 3.6.3.17), encoded by araF and araG and araH.
- L-Arabinose [periplasm] + H+ [periplasm] <-> L-Arabinose [cytosol] + H+ [cytosol]. L-arabinose transport via proton symport (periplasm), encoded by araE.
- L-Arabinose [cytosol] + H+ [periplasm] -> L-Arabinose [periplasm] + H+ [cytosol]. L-arabinose transport via proton antiport (periplasm), encoded by ydeA.
- 1,5-Diaminopentane [cytosol] + H+ [periplasm] + L-Lysine [periplasm] -> 1,5-Diaminopentane [periplasm] + H+ [cytosol] + L-Lysine [cytosol]. Lysine/Cadaverine antiporter (periplasm), encoded by cadB.
- H+ [periplasm] + L-Lysine [cytosol] -> H+ [cytosol] + L-Lysine [periplasm]. L-lysine transport out via proton antiport (cytoplasm to periplasm), encoded by argO.
- H+ [periplasm] + L-Lysine [periplasm] -> H+ [cytosol] + L-Lysine [cytosol]. L-lysine transport in via proton symport (periplasm), encoded by lysP.
- ATP [cytosol] + H2O [cytosol] + L-Lysine [periplasm] -> ADP [cytosol] + H+ [cytosol] + L-Lysine [cytosol] + Phosphate [cytosol]. L-lysine transport via ABC system (periplasm) (EC 3.6.3.21), encoded by argT and hisM and hisP and hisQ.
- Citrate [cytosol] + H+ [periplasm] -> Citrate [periplasm] + H+ [cytosol]. Citrate transport out via proton antiport (periplasm), no gene assigned.
- Citrate [periplasm] + Succinate [cytosol] -> Citrate [cytosol] + Succinate [periplasm]. Citrate transport via succinate antiport (periplasm), encoded by citT.
- 2 H+ [periplasm] + Succinate [periplasm] -> 2 H+ [cytosol] + Succinate [cytosol]. Succinate transport via proton symport (2 H) (periplasm), encoded by dctA.
- L-Aspartate [periplasm] + Succinate [cytosol] -> L-Aspartate [cytosol] + Succinate [periplasm]. Succinate:aspartate antiporter (periplasm), encoded by dcuA or dcuB or dcuC. Closed in the default model.
- 3 H+ [periplasm] + Succinate [periplasm] -> 3 H+ [cytosol] + Succinate [cytosol]. Succintate transport via proton symport (3 H) (periplasm), encoded by dcuB or dcuA.
- H+ [periplasm] + Succinate [cytosol] -> H+ [cytosol] + Succinate [periplasm]. Succinate transport out via proton antiport (periplasm), no gene assigned.
- Succinate [cytosol] + L-tartrate [periplasm] <-> Succinate [periplasm] + L-tartrate [cytosol]. Tartrate/succinate antiporter (periplasm), encoded by ygjE.
- Fumarate [periplasm] + Succinate [cytosol] -> Fumarate [cytosol] + Succinate [periplasm]. Succinate:fumarate antiporter (periplasm), encoded by dcuB or dcuC or dcuA. Closed in the default model.
- L-Malate [periplasm] + Succinate [cytosol] -> L-Malate [cytosol] + Succinate [periplasm]. Succinate:malate antiporter (periplasm), encoded by dcuA or dcuB or dcuC. Closed in the default model.
- H+ [periplasm] + L-Malate [cytosol] -> H+ [cytosol] + L-Malate [periplasm]. L-malate transport out via proton antiport (periplasm), no gene assigned.
- 2 H+ [periplasm] + L-Malate [periplasm] -> 2 H+ [cytosol] + L-Malate [cytosol]. Malate transport via proton symport (2 H) (periplasm), encoded by dctA.
- 3 H+ [periplasm] + L-Malate [periplasm] -> 3 H+ [cytosol] + L-Malate [cytosol]. Malate transport via proton symport (3 H) (periplasm), encoded by dcuB or dcuA.
- Succinate [cytosol] + D-tartrate [periplasm] -> Succinate [periplasm] + D-tartrate [cytosol]. Succinate:D-tartrate antiporter (periplasm), encoded by dcuB. Closed in the default model.
- ATP [cytosol] + L-Cysteine [cytosol] + H2O [cytosol] -> ADP [cytosol] + L-Cysteine [periplasm] + H+ [cytosol] + Phosphate [cytosol]. L-cysteine export via ABC system (cytoplasm to periplasm) (EC 3.6.3.21), encoded by cydC and cydD.
- ATP [cytosol] + L-Cysteine [periplasm] + H2O [cytosol] -> ADP [cytosol] + L-Cysteine [cytosol] + H+ [cytosol] + Phosphate [cytosol]. L-cysteine uptake via ABC system (periplasm) (EC 3.6.3.21), no gene assigned.
- L-Cysteine [cytosol] -> L-Cysteine [periplasm]. L-cysteine export via facilitated transport, encoded by yfiK or eamA.
- ATP [cytosol] + D-Carnitine [periplasm] + H2O [cytosol] -> ADP [cytosol] + D-Carnitine [cytosol] + H+ [cytosol] + Phosphate [cytosol]. D-carnitine transport via ABC system (periplasm), encoded by proV and proW and proX.
- D-Carnitine [periplasm] + H+ [periplasm] <-> D-Carnitine [cytosol] + H+ [cytosol]. D-carnitine outward transport (H+ antiport), encoded by proP.
- D-Carnitine [cytosol] + L-Carnitine [periplasm] -> D-Carnitine [periplasm] + L-Carnitine [cytosol]. L-carnitine/D-carnitine antiporter (periplasm), encoded by caiT.
- ATP [cytosol] + Reduced glutathione [cytosol] + H2O [cytosol] -> ADP [cytosol] + Reduced glutathione [periplasm] + H+ [cytosol] + Phosphate [cytosol]. Glutathione export via ABC system (cytoplasm to periplasm), encoded by cydC and cydD.
- ATP [cytosol] + Reduced glutathione [periplasm] + H2O [cytosol] -> ADP [cytosol] + Reduced glutathione [cytosol] + H+ [cytosol] + Phosphate [cytosol]. Reduced glutathione via ABC system (periplasm), encoded by gsiA and gsiB and gsiC and gsiD.
- H+ [periplasm] + Lactose [cytosol] -> H+ [cytosol] + Lactose [periplasm]. Lactose transport via proton aniport (periplasm), encoded by setB or ydeA.
- H+ [periplasm] + Lactose [periplasm] <-> H+ [cytosol] + Lactose [cytosol]. Lactose transport via proton symport (periplasm), encoded by lacY.
- Formate [periplasm] + H+ [periplasm] -> Formate [cytosol] + H+ [cytosol]. Formate transport via proton symport (uptake only, periplasm), encoded by focA or focB.
- Formate [cytosol] -> Formate [periplasm]. Formate transport via diffusion (cytoplasm to periplasm), encoded by focA or focB.
- H+ [periplasm] + Melibiose [periplasm] -> H+ [cytosol] + Melibiose [cytosol]. Melibiose transport in via symport (periplasm), encoded by melB.
- H+ [periplasm] + Melibiose [cytosol] -> H+ [cytosol] + Melibiose [periplasm]. Melibiose transport in via antiport (periplasm), encoded by ydeA.
- ATP [cytosol] + H2O [cytosol] + Spermidine [periplasm] -> ADP [cytosol] + H+ [cytosol] + Phosphate [cytosol] + Spermidine [cytosol]. Spermidine transport via ABC system (periplasm) (EC 3.6.3.31), encoded by (potA and potB and potC and potD) or (ydcS and ydcT and ydcU and ydcV).
- H+ [periplasm] + Spermidine [cytosol] -> H+ [cytosol] + Spermidine [periplasm]. Spermidine transport out via proton antiport (periplasm), encoded by mdtI and mdtJ.
- ATP [cytosol] + H2O [cytosol] + L-Threonine [periplasm] -> ADP [cytosol] + H+ [cytosol] + Phosphate [cytosol] + L-Threonine [cytosol]. L-threonine transport via ABC system (periplasm), encoded by livF and livG and livH and livJ and livM.
- H+ [periplasm] + L-Threonine [cytosol] -> H+ [cytosol] + L-Threonine [periplasm]. L-threonine efflux transport via proton antiport (periplasm), encoded by rhtA or rhtC.
- H+ [periplasm] + L-Threonine [periplasm] <-> H+ [cytosol] + L-Threonine [cytosol]. L-threonine reversible transport via proton symport (periplasm), encoded by tdcC.
- Sodium [periplasm] + L-Threonine [periplasm] -> Sodium [cytosol] + L-Threonine [cytosol]. L-threonine  via sodium symport (periplasm), encoded by sstT.
- D Arabinose [cytosol] + H+ [periplasm] -> D Arabinose [periplasm] + H+ [cytosol]. D-arabinose transport via proton antiport (periplasm), encoded by ydeA.
- D Arabinose [periplasm] + H+ [periplasm] <-> D Arabinose [cytosol] + H+ [cytosol]. D-arabinose transport via proton symport (periplasm), encoded by araE.
- D Arabinose [periplasm] + ATP [cytosol] + H2O [cytosol] -> ADP [cytosol] + D Arabinose [cytosol] + H+ [cytosol] + Phosphate [cytosol]. D-arabinose transport via ABC system (periplasm), encoded by araF and araG and araH.

Subsystem: Transport, Inner Membrane